YisR - Bacillales
Bacillales, RegPrecise 3

Biological process: Metabolite transport
Regulator family: AraC
Regulator type: Transcription factor
Regulation mode: activator
Genomes: Bacillus subtilis subsp. subtilis str. 168 (1 genes); Geobacillus kaustophilus HTA426 (1 genes); Bacillus licheniformis DSM 13 (1 genes); Bacillus pumilus SAFR-032 (1 genes); Bacillus amyloliquefaciens FZB42 (1 genes); Anoxybacillus flavithermus WK1 (1 genes)
Most common sites: TTAAGTCGGATTTTTACAAG, TCAAGTCGGAATTTGAAAAA, TCAAGTCGGATTTCTCCAAG, TGAAGTCGGATTTCTCCAAT, TTAAGTCGGATTTTTGCAAG, TTAAGTCGGAAATGTACAAA

Regulated gene orthologs, most conserved first:
- yisQ (Na+-driven multidrug efflux pump, MATE family): 6 of 6 genomes (BSU10820, GK0701, BLi01177, BPUM_1013, RBAM_010970, Aflv_2194)
